Possible Homo sapiens genes, matched automatically to the figure's text: CGAS, FAS, APCS

Caption: Cell interactions in TME engaging the cGAS-STING pathway. Double-stranded breaks (DSBs) can lead to cytosolic self-DNA that engages the cyclic-GMP-AMP synthase (cGAS)-stimulator of interferon genes (STING) pathway and produces type-I interferon (IFN). STING promotes the senescence of cancer cells. Cyclic guanosine monophosphate-adenosine monophosphate (cGAMP) can transfer to proximal host non-cancer cells through gap-junction channels and promote the formation of an inflammatory tumor microenvironment (TME). Dendritic cells (DCs) are the main source of type-I IFN and tumor necrosis factor α (TNFα), and promote an inflammatory TME. Infiltrating DCs take up tumor-derived DNA or cGAMP from dying cell fragments or exosomes. DCs cross-prime and activate anti-tumor cluster of differentiation 8 (CD8)+ T cells and constrict cancer growth effectively. Co-stimulation of type-I IFN and TNFα signaling simultaneously leads to remarkable necroptosis of tumor cells. cGAS can relocate to the nucleus and obstruct polymerase 1 (PARP1), which suppresses DNA repair. Chronic levels of IFNα and TNFα in TME could support tumor development and cause type-2 macrophages and regulatory T cells to be recruited (Red arrows represent mechanisms promoting tumors; black arrows represent mechanisms limiting tumors).
Paper: Research Advances in How the cGAS-STING Pathway Controls the Cellular Inflammatory Response. Dongshan Wan, et al. Front Immunol. 2020;11:615. PMC7198750, F5
Pathway figure: Cell interactions in TME engaging the cGAS-STING pathway
